RHEA:69280: (Z)-3-hydroxypropyl-N-(sulfonatooxy)methanimidothioate = 3-hydroxypropyl isothiocyanate + sulfate

Left side:
- (Z)-3-hydroxypropyl-N-(sulfonatooxy)methanimidothioate: CHEBI:183091; formula C4H7NO5S2, charge -2; SMILES O=S(=O)([O-])O/N=C(\[S-])CCCO
Right side:
- 3-hydroxypropyl isothiocyanate: CHEBI:183103; formula C4H7NOS, charge 0; SMILES OCCCN=C=S
- sulfate: CHEBI:16189; formula O4S, charge -2; SMILES O=S(=O)([O-])[O-]
Reaction SMILES (left to right): O=S(=O)([O-])O/N=C(\[S-])CCCO>>OCCCN=C=S.O=S(=O)([O-])[O-]
Status: approved, chemically balanced.
Comment: This reaction can occur spontaneously.
Specific form of: a (Z)-N-(sulfonatooxy)alkanimidothioate = an isothiocyanate + sulfate (RHEA:69264)

Literature: PMID:11752388
